anthranilate 1,2-dioxygenase (deaminating, decarboxylating)
EC 1.14.12.1
Class: Oxidoreductases > Acting on paired donors, with incorporation or reduction of molecular oxygen > With NADH or NADPH as one donor, and incorporation of two atoms of oxygen into the other donor
Systematic name: anthranilate,NAD(P)H:oxygen oxidoreductase (1,2-hydroxylating, deaminating, decarboxylating)
Also called: anthranilate hydroxylase; anthranilic hydroxylase; anthranilic acid hydroxylase

Reaction
* anthranilate + NAD(P)H + 2 H+ + O2 = catechol + CO2 + NAD(P)+ + NH3

Reactions in KEGG
* Anthranilate + Oxygen + NADH + H+ <=> Catechol + Ammonia + CO2 + NAD+ (R00823)
* Anthranilate + Oxygen + NADPH + H+ <=> Catechol + Ammonia + CO2 + NADP+ (R00825)

Substrates
* anthranilate; NADH; NADPH; H+; O2

Products
* catechol; CO2; NAD+; NADP+; NH3

Pathways
* Aminobenzoate degradation (map00627)
* Metabolic pathways (map01100)
* Microbial metabolism in diverse environments (map01120)

Comment
* Requires Fe2+.

Orthologs
* anthranilate 1,2-dioxygenase (deaminating, decarboxylating) small subunit (antB, K05600)
* anthranilate 1,2-dioxygenase (deaminating, decarboxylating) large subunit (antA, K05599)
* anthranilate 1,2-dioxygenase small subunit (andAd, K16320)
* anthranilate 1,2-dioxygenase large subunit (andAc, K16319)

History
* EC 1.14.12.1 created 1972

References
* Kobayashi S and Hayaishi O. Anthranilic acid conversion to catechol (Pseudomonas). Methods Enzymol 17A:505-510 (1970)
* TANIUCHI H et al. ENZYMATIC FORMATION OF CATECHOL FROM ANTHRANILIC ACID. J Biol Chem 239:2204-11 (1964) PMID:14209949
